Pathway figure: Non-Alcoholic Fatty Liver Disease in Lean and Non-Obese Individuals: Current and Future Challenges
Paper: Non-Alcoholic Fatty Liver Disease in Lean and Non-Obese Individuals: Current and Future Challenges. Mohammad Shafi Kuchay, et al. Biomedicines. 2021 Oct;9(10):1346. PMC8533092, F1
Possible Homo sapiens genes, matched automatically to the figure's text: SREBF2, PNPLA3, TM6SF2, CETP, IL33, IL1B, PDGFB
Possible Mus musculus genes, matched automatically to the figure's text: Srebf2, Pnpla3, Tm6sf2

Caption: Pathophysiology of NAFLD in lean individuals. In genetically predisposed (PNPLA3, TM6SF2) lean or non-obese individuals, free fatty acids (FFAs), mainly derived from the visceral adipose tissue, are taken up by the liver. Hepatic FFA accumulation can be influenced by the presence of insulin resistance, dysfunctional adiposity, and/or and lifestyle habits (unhealthy diets, physical inactivity). Excess of dietary sugars (glucose, fructose) are converted into FFAs by de novo lipogenesis (DNL). FFAs in the liver mitochondria undergo β-oxidation or are converted back into triglycerides (TGs) for export to the circulation via VLDL. Overwhelming of FFA disposal mechanisms leads to accumulation of TGs as lipid droplets in the hepatocytes (non-alcoholic fatty liver; NAFL). When the FFA pool expands further, cytotoxic lipid species (e.g., LPCs, DAGs, and ceramides) are produced, which ultimately mediate oxidative stress, endoplasmic reticulum (ER) stress, and inflammasome activation. These pathological processes lead to hepatocellular injury, inflammatory cell recruitment, and apoptosis/necroptosis to produce the histological phenotype of non-alcoholic steatohepatitis (NASH). Major modulators of the hepatocellular response to lipotoxic stress may include the gut microbiota products; a variety of cytokines, chemokines, and adipokines; free cholesterol; uric acid; and possibly periodic hypoxia caused by obstructive sleep apnea. Overinduction of inflammatory processes then stimulates hepatic stellate cells (HSC) and activates fibrogenesis. HSC activation is the final common pathway for a diverse group of signals, such as transforming growth factor-beta (TGF-β), platelet-derived growth factor-beta (PDGF-β), interleukins (ILs), hedgehog ligands (Hhs), and extracellular vesicles (EVs). Increased tissue inhibitors of matrix metalloproteinases (TIMPs) cause inhibition of matrix metalloproteinases (MMPs), thereby leading to net gain of fibrosis tissue by the liver. Excessive and disorganized fibrous tissue causes disruption of hepatocellular architecture and nodule formation, leading to cirrhosis of the liver. PNPLA3, patatin-like phospholipase domain containing 3; TM6SF2, Transmembrane 6 superfamily 2; CETP, Cholesteryl ester transfer protein; SREBF-2, sterol regulatory element binding transcription factor 2; LPCs, lysophosphatidylcholines; DAGs, diacyl glycerols; PMNs, polymorphonuclear leucocytes; NKTs, natural killer T cells; Tregs, regulatory T cells.
